Relations of Homo sapiens HDHD3 in Comparative Toxicogenomics Database, through Pathway Commons
This database curates links between chemicals and genes. Its gene-to-gene pairs are inferred by rule, often only because both genes are linked to the same chemical, so the cited papers may not show a direct effect.

HDHD3 has its state changed by OGA.
HDHD3 is affected by 5-aza-2'-deoxycytidine [PMID 23300844]; Arsenic [PMID 21291286]; CH-223191 [PMID 28655636]; Lactic Acid [PMID 30851411]; N(alpha)-methyl-L-tryptophan [PMID 31054353]; S-(1,2-dichlorovinyl)-L-cysteine [PMID 35811015]; Vincristine [PMID 23649840]; aflatoxin B1 [PMID 20106945, 27153756]; atrazine [PMID 22378314]; benzo[a]pyrene [PMID 20106945, 21569818, 32234424]; cisplatin [PMID 23300844, 27392435]; copper(II) sulfate [PMID 19549813]; cyclosporin A [PMID 20106945, 25562108]; doxorubicin [PMID 29803840]; enzyme inhibitor [PMID 23301498]; gold molecular entity [PMID 34973136]; lead(0) [PMID 28903495]; leflunomide [PMID 28988120]; lipopolysaccharide [PMID 35811015]; paracetamol [PMID 29067470, 32479839, 33387578]; temozolomide [PMID 31758290]; urethane [PMID 28818685]; valproic acid [PMID 23179753].